slc25a39 (ZFIN:ZDB-GENE-040426-1250)
GO-CAM causal activity model. Organism: Danio rerio.

Annotated activities:
- slc25a39 has metallochaperone activity [sequence similarity: PMID 19656490]
- slc25a39 acts causally upstream of or within manganese ion transport [sequence similarity: PMID 19656490]
- slc25a39 acts causally upstream of or within heme biosynthetic process [mutant phenotype: PMID 19656490]
Other statements:
- slc25a39 (located in mitochondrion) [sequence similarity: PMID 19656490]